Organism: Hypoxylon pulicicidum

Member: Geranylgeranyl pyrophosphate synthase, gene ggs1, UniProt A0A2I6PJ05, EC 2.5.1.-, 2.5.1.1, 2.5.1.29, 2.5.1.10
  isopentenyl diphosphate + dimethylallyl diphosphate = (2E)-geranyl diphosphate + diphosphate [RHEA:22408]
  isopentenyl diphosphate + (2E)-geranyl diphosphate = (2E,6E)-farnesyl diphosphate + diphosphate [RHEA:19361]
  isopentenyl diphosphate + (2E,6E)-farnesyl diphosphate = (2E,6E,10E)-geranylgeranyl diphosphate + diphosphate [RHEA:17653]
  Cofactors: Mg(2+)
  Evidence for the pathway: experimental (PMID:29283570)

Pathway: Secondary metabolite biosynthesis in Hypoxylon pulicicidum.
